5,10-dihydrophenazine-1,6-dicarboxylate + O2 = phenazine-1,6-dicarboxylate + H2O2
Rhea reaction RHEA:49900

Participants:
- 5,10-dihydrophenazine-1,6-dicarboxylate: CHEBI:131979; formula C14H8N2O4, charge -2; SMILES O=C([O-])c1cccc2c1Nc1cccc(C(=O)[O-])c1N2
- O2 [dioxygen]: CHEBI:15379; formula O2, charge 0; SMILES O=O
- phenazine-1,6-dicarboxylate: CHEBI:131980; formula C14H6N2O4, charge -2; SMILES O=C([O-])c1cccc2nc3c(C(=O)[O-])cccc3nc12
- H2O2 [hydrogen peroxide]: CHEBI:16240; formula H2O2, charge 0; SMILES OO
Reaction SMILES (left to right): O=C([O-])C1=CC=CC2=C1NC1=C(N2)C(C(=O)[O-])=CC=C1.O=O>>O=C([O-])C1=CC=CC2=C1/N=C1/C=CC=C(C(=O)[O-])/C1=N/2.[H]OO[H]
Status: approved, chemically balanced.
Cross-references: MetaCyc RXN-17687; KEGG R11575
Comment: This reaction can occur spontaneously, no enzyme is required.

Literature: PMID:23897464
